Th0 module (part 1 of 2)
AsthmaMap. Organism: Homo sapiens.

Influences (the arrows give direction, not sign):
1. Antigen stimulation [Th0:extracellular] -> Antigen presentation by MHC class I [Th0:extracellular]
2. Antigen stimulation [Th0:extracellular] -> Antigen presentation by MHC class II [Th0:extracellular]
3. Antigen presentation by MHC class I [Th0:extracellular] -> TRAC;TRAJ18;TRAV24; TRB;TRBV11-1;TRBV11-2; TRBV11-3;TRBV17 [Th0:membrane]
4. TRAC;TRAJ18;TRAV24; TRB;TRBV11-1;TRBV11-2; TRBV11-3;TRBV17 [Th0:membrane] -> CD247;CD3D; CD3E;CD3G [Th0:membrane]
5. TRAC;TRAJ18;TRAV24; TRB;TRBV11-1;TRBV11-2; TRBV11-3;TRBV17 [Th0:membrane] -> CD247;CD3D; CD3E;CD3G [Th0:cytosol]
6. CD247;CD3D; CD3E;CD3G [Th0:membrane] -> ZAP70 [Th0:cytosol]
7. ZAP70 [Th0:cytosol] -> LAT [Th0:membrane]
8. ZAP70 [Th0:cytosol] -> LCP2 [Th0:cytosol]
9. ZAP70 [Th0:cytosol] -> VAV1 [Th0:cytosol]
10. LAT [Th0:membrane] -> GRAP2 [Th0:cytosol]
11. LAT [Th0:membrane] -> GRB2 [Th0:cytosol]
12. LAT [Th0:membrane] -> PLCG1 [Th0:cytosol]
13. GRAP2 [Th0:cytosol] -> LCP2 [Th0:cytosol]
14. LCP2 [Th0:cytosol] -> VAV1 [Th0:cytosol]
15. VAV1 [Th0:cytosol] -> RAC1 [Th0:cytosol]
16. RAC1 [Th0:cytosol] -> MAP3K1 [Th0:cytosol]
17. RAC1 [Th0:cytosol] -> PAK1 [Th0:cytosol]
18. RAC1 [Th0:cytosol] -> PIP5K1A;PIP5K1B; PIP5K1C [Th0:cytosol]
19. RAC1 [Th0:cytosol] -> NCF1 [Th0:cytosol]
20. RAC1 [Th0:cytosol] -> NCF2 [Th0:cytosol]
21. RAC1 [Th0:cytosol] -> Regulation of actin cytoskeleton by Rho GTPases [Th0:cytosol]
22. MAP3K1 [Th0:cytosol] -> MAP2K4 [Th0:cytosol]
23. MAP3K1 [Th0:cytosol] -> MAP2K7 [Th0:cytosol]
24. MAP3K1 [Th0:cytosol] -> MAP2K6 [Th0:cytosol]
25. MAP3K1 [Th0:cytosol] -> MAP2K1;MAP2K2 [Th0:cytosol]
26. MAP3K1 [Th0:cytosol] -> MAPK1;MAPK3 [Th0:nucleus]
27. MAP3K1 [Th0:cytosol] -> RAF1 [Th0:cytosol]
28. MAP3K1 [Th0:cytosol] -> CHUK;IKBKB [Th0:cytosol]
29. MAP2K4 [Th0:cytosol] -> MAPK10;MAPK8; MAPK9 [Th0:cytosol]
30. MAP2K4 [Th0:cytosol] -> MAPK11;MAPK12; MAPK13;MAPK14 [Th0:nucleus]
31. MAPK10;MAPK8; MAPK9 [Th0:cytosol] -> SP1 [Th0:nucleus]
32. MAPK10;MAPK8; MAPK9 [Th0:cytosol] -> FOS;ATF2;FOSB; JUN;FOSL1;JUND; FOSL2;JUNB [Th0:nucleus]
33. SP1 [Th0:nucleus] -> BSG [Th0:cytosol]
34. BSG [Th0:cytosol] -> MMP9 [Th0:cytosol]
35. FOS;ATF2;FOSB; JUN;FOSL1;JUND; FOSL2;JUNB [Th0:nucleus] -> IFNG [Th0:cytosol]
36. FOS;ATF2;FOSB; JUN;FOSL1;JUND; FOSL2;JUNB [Th0:nucleus] -> IFNG [Th0:nucleus]
37. FOS;ATF2;FOSB; JUN;FOSL1;JUND; FOSL2;JUNB [Th0:nucleus] -> Cell proliferation [Th0:cytosol]
38. FOS;ATF2;FOSB; JUN;FOSL1;JUND; FOSL2;JUNB [Th0:nucleus] -> IL2RA [Th0:cytosol]
39. FOS;ATF2;FOSB; JUN;FOSL1;JUND; FOSL2;JUNB [Th0:nucleus] -> CCL2 [Th0:cytosol]
40. FOS;ATF2;FOSB; JUN;FOSL1;JUND; FOSL2;JUNB [Th0:nucleus] -> CXCL16 [Th0:cytosol]
41. FOS;ATF2;FOSB; JUN;FOSL1;JUND; FOSL2;JUNB [Th0:nucleus] -> SELE [Th0:cytosol]
42. FOS;ATF2;FOSB; JUN;FOSL1;JUND; FOSL2;JUNB [Th0:nucleus] -> IL1A [Th0:cytosol]
43. FOS;ATF2;FOSB; JUN;FOSL1;JUND; FOSL2;JUNB [Th0:nucleus] -> IL6 [Th0:cytosol]
44. FOS;ATF2;FOSB; JUN;FOSL1;JUND; FOSL2;JUNB [Th0:nucleus] -> CXCL8 [Th0:cytosol]
45. FOS;ATF2;FOSB; JUN;FOSL1;JUND; FOSL2;JUNB [Th0:nucleus] -> MMP9 [Th0:cytosol]
46. FOS;ATF2;FOSB; JUN;FOSL1;JUND; FOSL2;JUNB [Th0:nucleus] -> VCAM1 [Th0:cytosol]
47. FOS;ATF2;FOSB; JUN;FOSL1;JUND; FOSL2;JUNB [Th0:nucleus] -> IL6 [Th0:extracellular]
48. FOS;ATF2;FOSB; JUN;FOSL1;JUND; FOSL2;JUNB [Th0:nucleus] -> CXCL8 [Th0:extracellular]
49. FOS;ATF2;FOSB; JUN;FOSL1;JUND; FOSL2;JUNB [Th0:nucleus] -> STAT3 [Th0:nucleus]
50. IFNG [Th0:cytosol] -> IFN gamma signaling pathway [Th0:cytosol]
51. IFNG [Th0:cytosol] -> Th1 and Th2 cell differentiation [Th0:cytosol]
52. Th1 and Th2 cell differentiation [Th0:cytosol] -> T-helper 1 and cell activation [Th0:cytosol]
53. IL2RA [Th0:cytosol] -> IL2 activation and signaling pathway [Th0:cytosol]
54. IL2 activation and signaling pathway [Th0:cytosol] -> T cell proliferation [Th0:cytosol]
55. CCL2 [Th0:cytosol] -> CCL2 signaling [Th0:cytosol]
56. CCL2 signaling [Th0:cytosol] -> Cell migration [Th0:cytosol]
57. CXCL16 [Th0:cytosol] -> Proliferation [Th0:cytosol]
58. SELE [Th0:cytosol] -> Adhesion [Th0:cytosol]
59. IL6 [Th0:cytosol] -> IL-6 signaling pathway [Th0:cytosol]
60. IL-6 signaling pathway [Th0:cytosol] -> Immune response [Th0:cytosol]
61. CXCL8 [Th0:cytosol] -> IL-8 dependent cell migration and adhesion [Th0:cytosol]
62. IL-8 dependent cell migration and adhesion [Th0:cytosol] -> Cell migration [Th0:cytosol]
63. VCAM1 [Th0:cytosol] -> Adhesion [Th0:cytosol]
64. IL6 [Th0:extracellular] -> IL27RA;IL6R; IL6ST [Th0:membrane]
65. IL27RA;IL6R; IL6ST [Th0:membrane] -> JAK1 [Th0:cytosol]
66. IL27RA;IL6R; IL6ST [Th0:membrane] -> JAK2 [Th0:cytosol]
67. IL27RA;IL6R; IL6ST [Th0:membrane] -> STAT3 [Th0:nucleus]
68. IL27RA;IL6R; IL6ST [Th0:membrane] -> TYK2 [Th0:cytosol]
69. IL27RA;IL6R; IL6ST [Th0:membrane] -> STAT1;STAT2; IRF9 [Th0:nucleus]
70. IL27RA;IL6R; IL6ST [Th0:membrane] -> PTPN11 [Th0:cytosol]
71. IL27RA;IL6R; IL6ST [Th0:membrane] -> SHC1 [Th0:cytosol]
72. JAK1 [Th0:cytosol] -> STAT1;STAT2; IRF9 [Th0:nucleus]
73. JAK1 [Th0:cytosol] -> PLCG2 [Th0:cytosol]
74. JAK1 [Th0:cytosol] -> STAT3 [Th0:nucleus]
75. JAK1 [Th0:cytosol] -> STAT5A; STAT5B [Th0:nucleus]
76. JAK1 [Th0:cytosol] -> STAT6 [Th0:nucleus]
77. JAK1 [Th0:cytosol] -> IRS1 [Th0:cytosol]
78. JAK1 [Th0:cytosol] -> IRS2 [Th0:cytosol]
79. JAK1 [Th0:cytosol] -> PTPN11 [Th0:cytosol]
80. JAK1 [Th0:cytosol] -> INPP5D [Th0:cytosol]
81. STAT1;STAT2; IRF9 [Th0:nucleus] -> ICAM1 [Th0:cytosol]
82. STAT1;STAT2; IRF9 [Th0:nucleus] -> IRF1 [Th0:nucleus]
83. STAT1;STAT2; IRF9 [Th0:nucleus] -> EIF2AK2 [Th0:cytosol]
84. STAT1;STAT2; IRF9 [Th0:nucleus] -> SMAD7 [Th0:nucleus]
85. STAT1;STAT2; IRF9 [Th0:nucleus] -> MYC [Th0:nucleus]
86. STAT1;STAT2; IRF9 [Th0:nucleus] -> CDKN1A [Th0:cytosol]
87. STAT1;STAT2; IRF9 [Th0:nucleus] -> ALOX15 [Th0:cytosol]
88. STAT1;STAT2; IRF9 [Th0:nucleus] -> SOCS3 [Th0:cytosol]
89. ICAM1 [Th0:cytosol] -> Cell adhesion [Th0:cytosol]
90. ICAM1 [Th0:cytosol] -> Adhesion [Th0:cytosol]
91. IRF1 [Th0:nucleus] -> SOCS1 [Th0:cytosol]
92. SOCS1 [Th0:cytosol] -> JAK1 [Th0:cytosol]
93. SOCS1 [Th0:cytosol] -> JAK2 [Th0:cytosol]
94. SOCS1 [Th0:cytosol] -> TYK2 [Th0:cytosol]
95. SOCS1 [Th0:cytosol] -> UBB;UBC [Th0:cytosol]
96. JAK2 [Th0:cytosol] -> STAT1;STAT2; IRF9 [Th0:nucleus]
97. JAK2 [Th0:cytosol] -> PLCG2 [Th0:cytosol]
98. JAK2 [Th0:cytosol] -> PTK2B [Th0:cytosol]
99. JAK2 [Th0:cytosol] -> STAT3 [Th0:nucleus]
100. JAK2 [Th0:cytosol] -> STAT4 [Th0:nucleus]
101. JAK2 [Th0:cytosol] -> STAT5B;STAT5A [Th0:cytosol]
102. JAK2 [Th0:cytosol] -> JAK2 [Th0:cytosol]
103. JAK2 [Th0:cytosol] -> STAT5A; STAT5B [Th0:nucleus]
104. JAK2 [Th0:cytosol] -> STAT6 [Th0:nucleus]
105. JAK2 [Th0:cytosol] -> IRS1 [Th0:cytosol]
106. JAK2 [Th0:cytosol] -> IRS2 [Th0:cytosol]
107. JAK2 [Th0:cytosol] -> PLCG1 [Th0:cytosol]
108. PLCG2 [Th0:cytosol] -> 1,2-Diacyglycerol [Th0:cytosol]
109. PLCG2 [Th0:cytosol] -> IP3 [Th0:cytosol]
110. 1,2-Diacyglycerol [Th0:cytosol] -> PRKCQ [Th0:cytosol]
111. 1,2-Diacyglycerol [Th0:cytosol] -> PRKCA [Th0:cytosol]
112. 1,2-Diacyglycerol [Th0:cytosol] -> PRKCD [Th0:cytosol]
113. 1,2-Diacyglycerol [Th0:cytosol] -> PRKCE [Th0:cytosol]
114. PRKCQ [Th0:cytosol] -> CHUK;IKBKB [Th0:cytosol]
115. CHUK;IKBKB [Th0:cytosol] -> NFKBIA;NFKBIB; NFKBIE [Th0:nucleus]
116. CHUK;IKBKB [Th0:cytosol] -> IKBKAP [Th0:cytosol]
117. NFKBIA;NFKBIB; NFKBIE [Th0:nucleus] -> RELA;REL; NFKB1;RELB; NFKB2 [Th0:nucleus]
118. RELA;REL; NFKB1;RELB; NFKB2 [Th0:nucleus] -> GADD45B [Th0:cytosol]
119. RELA;REL; NFKB1;RELB; NFKB2 [Th0:nucleus] -> CCL2 [Th0:cytosol]
120. RELA;REL; NFKB1;RELB; NFKB2 [Th0:nucleus] -> SELE [Th0:cytosol]
121. RELA;REL; NFKB1;RELB; NFKB2 [Th0:nucleus] -> FASLG [Th0:cytosol]
122. RELA;REL; NFKB1;RELB; NFKB2 [Th0:nucleus] -> FN1 [Th0:cytosol]
123. RELA;REL; NFKB1;RELB; NFKB2 [Th0:nucleus] -> ICAM1 [Th0:cytosol]
124. RELA;REL; NFKB1;RELB; NFKB2 [Th0:nucleus] -> IL1A [Th0:cytosol]
125. RELA;REL; NFKB1;RELB; NFKB2 [Th0:nucleus] -> IL1B [Th0:cytosol]
126. RELA;REL; NFKB1;RELB; NFKB2 [Th0:nucleus] -> IL6 [Th0:cytosol]
127. RELA;REL; NFKB1;RELB; NFKB2 [Th0:nucleus] -> CXCL8 [Th0:cytosol]
128. RELA;REL; NFKB1;RELB; NFKB2 [Th0:nucleus] -> MMP9 [Th0:cytosol]
129. RELA;REL; NFKB1;RELB; NFKB2 [Th0:nucleus] -> TNF [Th0:cytosol]
130. RELA;REL; NFKB1;RELB; NFKB2 [Th0:nucleus] -> VCAM1 [Th0:cytosol]
131. RELA;REL; NFKB1;RELB; NFKB2 [Th0:nucleus] -> TCR and CD28 co-stimulation in activation NF-kB [Th0:cytosol]
132. RELA;REL; NFKB1;RELB; NFKB2 [Th0:nucleus] -> IL2 [Th0:extracellular]
133. RELA;REL; NFKB1;RELB; NFKB2 [Th0:nucleus] -> Cell growth [Th0:cytosol]
134. RELA;REL; NFKB1;RELB; NFKB2 [Th0:nucleus] -> Cell survival [Th0:cytosol]
135. RELA;REL; NFKB1;RELB; NFKB2 [Th0:nucleus] -> FCER2 [Th0:cytosol]
136. RELA;REL; NFKB1;RELB; NFKB2 [Th0:nucleus] -> CCL11 [Th0:cytosol]
137. RELA;REL; NFKB1;RELB; NFKB2 [Th0:nucleus] -> GATA3 [Th0:nucleus]
138. RELA;REL; NFKB1;RELB; NFKB2 [Th0:nucleus] -> IGHE [Th0:cytosol]
139. RELA;REL; NFKB1;RELB; NFKB2 [Th0:nucleus] -> IGHG1 [Th0:cytosol]
140. RELA;REL; NFKB1;RELB; NFKB2 [Th0:nucleus] -> IL6 [Th0:extracellular]
141. GADD45B [Th0:cytosol] -> MAP3K4 [Th0:cytosol]
142. MAP3K4 [Th0:cytosol] -> MAP2K6 [Th0:cytosol]
143. MAP3K4 [Th0:cytosol] -> MAP2K3 [Th0:cytosol]
144. MAP3K4 [Th0:cytosol] -> MAP2K4 [Th0:cytosol]
145. MAP2K6 [Th0:cytosol] -> MAPK14;MAPK11; MAPK13;MAPK12 [Th0:cytosol]
146. MAP2K6 [Th0:cytosol] -> MAPK11;MAPK12; MAPK13;MAPK14 [Th0:nucleus]
147. MAPK14;MAPK11; MAPK13;MAPK12 [Th0:cytosol] -> Immune response [Th0:cytosol]
148. MAPK14;MAPK11; MAPK13;MAPK12 [Th0:cytosol] -> FOS;ATF2;FOSB; JUN;FOSL1;JUND; FOSL2;JUNB [Th0:nucleus]
149. MAPK14;MAPK11; MAPK13;MAPK12 [Th0:cytosol] -> STAT4 [Th0:nucleus]
150. STAT4 [Th0:nucleus] -> GCNT1 [Th0:cytosol]
151. STAT4 [Th0:nucleus] -> IFNG [Th0:cytosol]
152. STAT4 [Th0:nucleus] -> IL12RB2; IL12RB1 [Th0:membrane]
153. STAT4 [Th0:nucleus] -> IL18R1 [Th0:cytosol]
154. STAT4 [Th0:nucleus] -> IL2RA [Th0:cytosol]
155. STAT4 [Th0:nucleus] -> IRF1 [Th0:cytosol]
156. STAT4 [Th0:nucleus] -> IRF4 [Th0:cytosol]
157. STAT4 [Th0:nucleus] -> PRF1 [Th0:cytosol]
158. STAT4 [Th0:nucleus] -> ETV5 [Th0:nucleus]
159. STAT4 [Th0:nucleus] -> TBX21 [Th0:nucleus]
160. STAT4 [Th0:nucleus] -> GADD45G [Th0:cytosol]
161. STAT4 [Th0:nucleus] -> IFNG [Th0:nucleus]
162. STAT4 [Th0:nucleus] -> FOS;ATF2;FOSB; JUN;FOSL1;JUND; FOSL2;JUNB [Th0:nucleus]
163. GCNT1 [Th0:cytosol] -> P-selectin [Th0:cytosol]
164. P-selectin [Th0:cytosol] -> Cell adhesion [Th0:cytosol]
165. IL12RB2; IL12RB1 [Th0:membrane] -> T-helper 1 cell differentiation [Th0:cytosol]
166. IL12RB2; IL12RB1 [Th0:membrane] -> JAK2 [Th0:cytosol]
167. IL12RB2; IL12RB1 [Th0:membrane] -> STAT4 [Th0:nucleus]
168. IL12RB2; IL12RB1 [Th0:membrane] -> TYK2 [Th0:cytosol]
169. IL12RB2; IL12RB1 [Th0:membrane] -> IL-12-induced IFN-gamma production [Th0:cytosol]
170. IL12RB2; IL12RB1 [Th0:membrane] -> LCK [Th0:cytosol]
171. IL12RB2; IL12RB1 [Th0:membrane] -> PIK3R2;PIK3R1; PIK3R3 [Th0:cytosol]
172. IL12RB2; IL12RB1 [Th0:membrane] -> SPHK2 [Th0:cytosol]
173. IL12RB2; IL12RB1 [Th0:membrane] -> MTOR [Th0:cytosol]
174. IL12RB2; IL12RB1 [Th0:membrane] -> MAPK14;MAPK11; MAPK13;MAPK12 [Th0:cytosol]
175. TYK2 [Th0:cytosol] -> STAT3 [Th0:nucleus]
176. TYK2 [Th0:cytosol] -> STAT4 [Th0:nucleus]
177. TYK2 [Th0:cytosol] -> TYK2 [Th0:cytosol]
178. TYK2 [Th0:cytosol] -> STAT5A; STAT5B [Th0:nucleus]
179. TYK2 [Th0:cytosol] -> STAT1;STAT2; IRF9 [Th0:nucleus]
180. TYK2 [Th0:cytosol] -> IRS1 [Th0:cytosol]
181. TYK2 [Th0:cytosol] -> IRS2 [Th0:cytosol]
182. STAT3 [Th0:nucleus] -> STAT4 [Th0:nucleus]
183. STAT3 [Th0:nucleus] -> IFNG [Th0:nucleus]
184. STAT3 [Th0:nucleus] -> ALOX15 [Th0:cytosol]
185. STAT3 [Th0:nucleus] -> T cell growth [Th0:nucleus]
186. STAT3 [Th0:nucleus] -> MCL1 [Th0:cytosol]
187. STAT3 [Th0:nucleus] -> IL10 [Th0:extracellular]
188. STAT3 [Th0:nucleus] -> PIM1 [Th0:cytosol]
189. STAT3 [Th0:nucleus] -> MYC [Th0:nucleus]
190. STAT3 [Th0:nucleus] -> SOCS3 [Th0:cytosol]
191. STAT3 [Th0:nucleus] -> FOS;ATF2;FOSB; JUN;FOSL1;JUND; FOSL2;JUNB [Th0:nucleus]
192. ALOX15 [Th0:cytosol] -> Inflammation [Th0:cytosol]
193. MCL1 [Th0:cytosol] -> Anti-apoptosis [Th0:cytosol]
194. IL10 [Th0:extracellular] -> Inhibition of immune response [Th0:extracellular]
195. PIM1 [Th0:cytosol] -> CD4-positive T cell proliferation [Th0:cytosol]
196. MYC [Th0:nucleus] -> ATM/ART regulation of G1/S checkpoint [Th0:cytosol]
197. MYC [Th0:nucleus] -> T cell proliferation [Th0:cytosol]
198. MYC [Th0:nucleus] -> ODC1 [Th0:nucleus]
199. MYC [Th0:nucleus] -> MCL1 [Th0:mitochondria]
200. ATM/ART regulation of G1/S checkpoint [Th0:cytosol] -> Cell cycle regulation [Th0:cytosol]
201. ODC1 [Th0:nucleus] -> HCO(,3)('-) [Th0:cytosol]
202. ODC1 [Th0:nucleus] -> Putrescine [Th0:cytosol]
203. Putrescine [Th0:cytosol] -> Cell proliferation [Th0:cytosol]
204. SOCS3 [Th0:cytosol] -> IL12RB2; IL12RB1 [Th0:membrane]
205. SOCS3 [Th0:cytosol] -> STAT4 [Th0:nucleus]
206. SOCS3 [Th0:cytosol] -> IL2 activation and signaling pathway [Th0:extracellular]
207. SOCS3 [Th0:cytosol] -> TCR and CD28 co-stimulation in activation NF-kB [Th0:cytosol]
208. SOCS3 [Th0:cytosol] -> CD28 [Th0:membrane]
209. SOCS3 [Th0:cytosol] -> JAK1 [Th0:cytosol]
210. IL2 activation and signaling pathway [Th0:extracellular] -> Inhibition of CD4-positive T cell proliferation [Th0:extracellular]
211. CD28 [Th0:membrane] -> CTLA-4 regulation of T cell function [Th0:extracellular]
212. CD28 [Th0:membrane] -> GRAP2 [Th0:cytosol]
213. CD28 [Th0:membrane] -> GRB2 [Th0:cytosol]
214. CD28 [Th0:membrane] -> ITK [Th0:cytosol]
215. CD28 [Th0:membrane] -> LCK [Th0:nucleus]
216. CD28 [Th0:membrane] -> PIK3R2;PIK3R1; PIK3R3 [Th0:cytosol]
217. CD28 [Th0:membrane] -> TCR and CD28 co-stimulation in activation NF-kB [Th0:cytosol]
218. GRB2 [Th0:cytosol] -> GRAP2 [Th0:cytosol]
219. GRB2 [Th0:cytosol] -> LCP2 [Th0:cytosol]
220. GRB2 [Th0:cytosol] -> SOS1;SOS2 [Th0:cytosol]
221. SOS1;SOS2 [Th0:cytosol] -> HRAS [Th0:cytosol]
222. HRAS [Th0:cytosol] -> RAF1 [Th0:cytosol]
223. HRAS [Th0:cytosol] -> MAP3K1 [Th0:cytosol]
224. RAF1 [Th0:cytosol] -> MAP2K1;MAP2K2 [Th0:cytosol]
225. MAP2K1;MAP2K2 [Th0:cytosol] -> MAPK1; MAPK3 [Th0:cytosol]
226. MAP2K1;MAP2K2 [Th0:cytosol] -> MAPK1;MAPK3 [Th0:nucleus]
227. MAPK1; MAPK3 [Th0:cytosol] -> CEBPB [Th0:nucleus]
228. MAPK1; MAPK3 [Th0:cytosol] -> ELK1 [Th0:nucleus]
229. MAPK1; MAPK3 [Th0:cytosol] -> SPHK1 [Th0:cytosol]
230. MAPK1; MAPK3 [Th0:cytosol] -> MYC [Th0:nucleus]
231. MAPK1; MAPK3 [Th0:cytosol] -> MKNK1 [Th0:cytosol]
232. MAPK1; MAPK3 [Th0:cytosol] -> PLCB1 [Th0:cytosol]
233. MAPK1; MAPK3 [Th0:cytosol] -> MYB [Th0:cytosol]
234. MAPK1; MAPK3 [Th0:cytosol] -> FOS;ATF2;FOSB; JUN;FOSL1;JUND; FOSL2;JUNB [Th0:nucleus]
235. MAPK1; MAPK3 [Th0:cytosol] -> RPS6KA1 [Th0:cytosol]
236. CEBPB [Th0:nucleus] -> STAT1;STAT2; IRF9 [Th0:nucleus]
237. CEBPB [Th0:nucleus] -> IL6 [Th0:extracellular]
238. CEBPB [Th0:nucleus] -> FOS;ATF2;FOSB; JUN;FOSL1;JUND; FOSL2;JUNB [Th0:nucleus]
239. ELK1 [Th0:nucleus] -> COL1A2 [Th0:cytosol]
240. ELK1 [Th0:nucleus] -> CEBPB [Th0:nucleus]
241. ELK1 [Th0:nucleus] -> SRF [Th0:nucleus]
242. ELK1 [Th0:nucleus] -> FOS;ATF2;FOSB; JUN;FOSL1;JUND; FOSL2;JUNB [Th0:nucleus]
243. COL1A2 [Th0:cytosol] -> Fibrosis [Th0:cytosol]
244. SRF [Th0:nucleus] -> CEBPB [Th0:nucleus]
245. SRF [Th0:nucleus] -> FOS;ATF2;FOSB; JUN;FOSL1;JUND; FOSL2;JUNB [Th0:nucleus]
246. SPHK1 [Th0:cytosol] -> MUC5AC [Th0:cytosol]
247. MKNK1 [Th0:cytosol] -> EIF4E [Th0:cytosol]
248. PLCB1 [Th0:cytosol] -> 1,2-Diacyglycerol [Th0:cytosol]
249. PLCB1 [Th0:cytosol] -> IP3 [Th0:cytosol]
250. IP3 [Th0:cytosol] -> ITPR1;ITPR2; ITPR3 [Th0:endoplasmic reticulum]
251. ITPR1;ITPR2; ITPR3 [Th0:endoplasmic reticulum] -> Ca('2+) [Th0:cytosol]
252. Ca('2+) [Th0:cytosol] -> CALM1;CALM2; CALM3 [Th0:cytosol]
253. CALM1;CALM2; CALM3 [Th0:cytosol] -> PPP3CA;PPP3CB; PPP3CC [Th0:cytosol]
254. CALM1;CALM2; CALM3 [Th0:cytosol] -> CAMK2A;CAMK2B; CAMK2D;CAMK2G [Th0:cytosol]
255. CALM1;CALM2; CALM3 [Th0:cytosol] -> ADCY1 [Th0:cytosol]
256. PPP3CA;PPP3CB; PPP3CC [Th0:cytosol] -> NFATC2 [Th0:nucleus]
257. CAMK2A;CAMK2B; CAMK2D;CAMK2G [Th0:cytosol] -> STAT1;STAT2; IRF9 [Th0:nucleus]
258. ADCY1 [Th0:cytosol] -> Cyclic AMP [Th0:cytosol]
259. ADCY1 [Th0:cytosol] -> Pyrophosphate [Th0:cytosol]
260. Cyclic AMP [Th0:cytosol] -> Inhibition of oxygen and reactive oxygen species p roduction [Th0:cytosol]
261. MYB [Th0:cytosol] -> BCL2 [Th0:mitochondria]
262. BCL2 [Th0:mitochondria] -> Regulation of Apoptosis by Mitochondrial Proteins [Th0:cytosol]
263. BCL2 [Th0:mitochondria] -> Regulation of Apoptosis by Mithochondrial Proteins [Th0:cytosol]
264. Regulation of Apoptosis by Mitochondrial Proteins [Th0:cytosol] -> Apoptosis [Th0:cytosol]
265. Regulation of Apoptosis by Mithochondrial Proteins [Th0:cytosol] -> Anti-Apoptosis [Th0:cytosol]
266. RPS6KA1 [Th0:cytosol] -> NFKBIA [Th0:cytosol]
267. RPS6KA1 [Th0:cytosol] -> NFKBIB [Th0:cytosol]
268. NFKBIA [Th0:cytosol] -> RELA;REL; NFKB1;RELB; NFKB2 [Th0:nucleus]
269. NFKBIB [Th0:cytosol] -> RELA;REL; NFKB1;RELB; NFKB2 [Th0:nucleus]
270. MAPK1;MAPK3 [Th0:nucleus] -> CEBPB [Th0:nucleus]
271. ITK [Th0:cytosol] -> PLCG1 [Th0:cytosol]
272. ITK [Th0:cytosol] -> LCP2 [Th0:cytosol]
273. ITK [Th0:cytosol] -> LAT [Th0:membrane]
274. PLCG1 [Th0:cytosol] -> 1,2-Diacyglycerol [Th0:cytosol]
275. PLCG1 [Th0:cytosol] -> IP3 [Th0:cytosol]
276. PLCG1 [Th0:cytosol] -> IRS2 [Th0:cytosol]
277. IRS2 [Th0:cytosol] -> PIK3R2;PIK3R1; PIK3R3 [Th0:cytosol]
278. IRS2 [Th0:cytosol] -> GRB2 [Th0:cytosol]
279. PIK3R2;PIK3R1; PIK3R3 [Th0:cytosol] -> PIK3CB;PIK3CD; PIK3CA [Th0:cytosol]
280. PIK3CB;PIK3CD; PIK3CA [Th0:cytosol] -> PtdIns(3,4,5)P3 [Th0:cytosol]
281. PtdIns(3,4,5)P3 [Th0:cytosol] -> AKT1;AKT2;AKT3 [Th0:cytosol]
282. PtdIns(3,4,5)P3 [Th0:cytosol] -> ITK [Th0:cytosol]
283. PtdIns(3,4,5)P3 [Th0:cytosol] -> PDPK1 [Th0:cytosol]
284. PtdIns(3,4,5)P3 [Th0:cytosol] -> Intestinal epithelial permeability [Th0:cytosol]
285. PtdIns(3,4,5)P3 [Th0:cytosol] -> PRKCZ [Th0:cytosol]
286. PtdIns(3,4,5)P3 [Th0:cytosol] -> SHC1 [Th0:cytosol]
287. AKT1;AKT2;AKT3 [Th0:cytosol] -> BAD [Th0:cytosol]
288. AKT1;AKT2;AKT3 [Th0:cytosol] -> GSK3B [Th0:cytosol]
289. AKT1;AKT2;AKT3 [Th0:cytosol] -> CHUK;IKBKB [Th0:cytosol]
290. AKT1;AKT2;AKT3 [Th0:cytosol] -> Regulation of EIF4F activity [Th0:cytosol]
291. AKT1;AKT2;AKT3 [Th0:cytosol] -> AKT(PKB) [Th0:cytosol]
292. AKT1;AKT2;AKT3 [Th0:cytosol] -> Smooth muscle contraction [Th0:cytosol]
293. AKT1;AKT2;AKT3 [Th0:cytosol] -> Tenascin-C [Th0:cytosol]
294. AKT1;AKT2;AKT3 [Th0:cytosol] -> MTOR [Th0:cytosol]
295. AKT1;AKT2;AKT3 [Th0:cytosol] -> MAPK10;MAPK8; MAPK9 [Th0:cytosol]
296. AKT1;AKT2;AKT3 [Th0:cytosol] -> MAPK1; MAPK3 [Th0:cytosol]
297. AKT1;AKT2;AKT3 [Th0:cytosol] -> AKT signaling [Th0:cytosol]
298. BAD [Th0:cytosol] -> BCL2L1 [Th0:mitochondria]
299. BAD [Th0:cytosol] -> BCL2 [Th0:mitochondria]
300. BCL2L1 [Th0:mitochondria] -> Cell survival [Th0:cytosol]
301. GSK3B [Th0:cytosol] -> NFATC1 [Th0:nucleus]
302. GSK3B [Th0:cytosol] -> NFATC4 [Th0:nucleus]
303. GSK3B [Th0:cytosol] -> AKT signaling [Th0:cytosol]
304. Regulation of EIF4F activity [Th0:cytosol] -> Regulation of translation [Th0:cytosol]
305. AKT(PKB) [Th0:cytosol] -> T cell survival [Th0:cytosol]
306. Tenascin-C [Th0:cytosol] -> Fibrosis [Th0:cytosol]
307. MTOR [Th0:cytosol] -> STAT3 [Th0:nucleus]
308. MTOR [Th0:cytosol] -> EIF4EBP1 [Th0:cytosol]
309. MTOR [Th0:cytosol] -> RPS6KB1 [Th0:cytosol]
310. MTOR [Th0:cytosol] -> RPS6KB2 [Th0:cytosol]
311. MTOR [Th0:cytosol] -> AKT signaling [Th0:cytosol]
312. EIF4EBP1 [Th0:cytosol] -> EIF4E [Th0:cytosol]
313. RPS6KB1 [Th0:cytosol] -> AKT signaling [Th0:cytosol]
314. RPS6KB1 [Th0:cytosol] -> MTOR [Th0:cytosol]
315. PDPK1 [Th0:cytosol] -> PRKCD [Th0:cytosol]
316. PDPK1 [Th0:cytosol] -> AKT1;AKT2;AKT3 [Th0:cytosol]
317. PDPK1 [Th0:cytosol] -> RPS6KB1 [Th0:cytosol]
318. PRKCD [Th0:cytosol] -> STAT1;STAT2; IRF9 [Th0:nucleus]
319. PRKCD [Th0:cytosol] -> STAT3 [Th0:nucleus]
320. PRKCD [Th0:cytosol] -> IGHE [Th0:cytosol]
321. PRKCD [Th0:cytosol] -> Tenascin-C [Th0:cytosol]
322. IGHE [Th0:cytosol] -> Inflammation [Th0:cytosol]
323. PRKCZ [Th0:cytosol] -> IGHE [Th0:cytosol]
324. SHC1 [Th0:cytosol] -> GRB2 [Th0:membrane]
325. SHC1 [Th0:cytosol] -> SOS1;SOS2 [Th0:cytosol]
326. SHC1 [Th0:cytosol] -> GRB2 [Th0:cytosol]
327. SHC1 [Th0:cytosol] -> INPP5D [Th0:cytosol]
328. SHC1 [Th0:cytosol] -> PTPN11 [Th0:cytosol]
329. GRB2 [Th0:membrane] -> GAB2 [Th0:cytosol]
330. GRB2 [Th0:membrane] -> SOS1;SOS2 [Th0:cytosol]
331. GAB2 [Th0:cytosol] -> PIK3R2;PIK3R1; PIK3R3 [Th0:cytosol]
332. INPP5D [Th0:cytosol] -> Cell proliferation [Th0:cytosol]
333. PTPN11 [Th0:cytosol] -> MAP3K4 [Th0:cytosol]
334. PTPN11 [Th0:cytosol] -> PTK2B [Th0:cytosol]
335. PTPN11 [Th0:cytosol] -> GRB2 [Th0:cytosol]
336. PTPN11 [Th0:cytosol] -> JAK1 [Th0:cytosol]
337. PTK2B [Th0:cytosol] -> MAP3K4 [Th0:cytosol]
338. LCK [Th0:nucleus] -> ITK [Th0:cytosol]
339. IRS1 [Th0:cytosol] -> GRB2 [Th0:cytosol]
340. IRS1 [Th0:cytosol] -> PIK3R2;PIK3R1; PIK3R3 [Th0:cytosol]